Allulose 6-phosphate (cpd15394) in ModelSEED biochemistry

formula C6H11O9P, charge -2, mass 259.0; SMILES O=C(CO)[C@H](O)[C@H](O)[C@H](O)COP(=O)([O-])[O-]; InChIKey GSXOAOHZAIYLCY-NGJCXOISSA-L

Synonyms: 6-O-phosphonato-D-psicose; D-Allulose 6-phosphate; D-allulose 6-phosphate; D-allulose 6-phosphate dianion; D-allulose 6-phosphate(2-); D-allulose-6-P; D-allulose-6-phosphate; D-psicose 6-phosphate

KEGG C18096; MetaCyc D-ALLULOSE-6-PHOSPHATE; ChEBI 61519; BiGG allul6p

Formed in:
- D-Allose 6-phosphate <=> Allulose 6-phosphate (rxn08113, EC 5.3.1.-)
- D-allose 6-phosphate <=> Allulose 6-phosphate (rxn49826)
Consumed in:
- Allulose 6-phosphate <=> D-fructose-6-phosphate (rxn08118, EC 5.1.3.-)
- Allulose 6-phosphate <=> beta-D-Fructose 6-phosphate (rxn15899, EC 5.1.3.-)
- Allulose 6-phosphate <=> CPD-15709 (rxn49825)